Glutathione biosynthesis in Saccharophagus degradans (strain 2-40 / ATCC 43961 / DSM 17024)

Class: Sulfur metabolism

Sub-pathway: glutathione from L-cysteine and L-glutamate
Step 1 of 2: Glutamate--cysteine ligase, gene gshA (Sde_3583), UniProt Q21EP1, EC 6.3.2.2
  L-cysteine + L-glutamate + ATP = gamma-L-glutamyl-L-cysteine + ADP + phosphate + H(+) [RHEA:13285]
  Evidence for the pathway: by sequence model
